Zymosterol biosynthesis in Acanthamoeba polyphaga mimivirus (APMV)

Class: Steroid biosynthesis

Sub-pathway: zymosterol from lanosterol
Step 1 of 6: Probable lanosterol 14-alpha demethylase, gene MIMI_L808, UniProt Q5UQI3, EC 1.14.14.154
  a 14alpha-methyl steroid + 3 reduced [NADPH--hemoprotein reductase] + 3 O2 = a Delta(14) steroid + formate + 3 oxidized [NADPH--hemoprotein reductase] + 4 H2O + 4 H(+) [RHEA:54028]
  Cofactors: heme
  Location: Membrane
  Function: Catalyzes the 14-alpha demethylation of obtusifoliol to 4 alpha-methyl-5 alpha-ergosta-8,14,24(28)-trien-3 beta-ol.
